PGAM5: pathway-derived functional interactions
Reactome functional interaction network. Organism: Homo sapiens.

PGAM5 acts on [catalysis] FUNDC1, ME1.